# EEA1
Type: protein
Organism: Homo sapiens
Identifier: Q15075
Protein name: Early endosome antigen 1

Curated causal relations that act on it:
PLEKHF2 (Pleckstrin homology domain-containing family F member 2) up-regulates the activity of EEA1 by binding.
  Evidence (PMID 22816767; in vitro): In yeast two-hybrid analysis we identified Phafin2 as a novel interactor of the endosomal-tethering protein EEA1, and Phafin2 colocalized strongly with EEA1 in microdomains of the endosome membrane. Our results suggest that Phafin2 controls receptor trafficking and fluid-phase transport through early endosomes by facilitating endosome fusion in concert with EEA1.

RAB5C (Ras-related protein Rab-5C) up-regulates the activity of EEA1 by binding.
  Evidence (PMID 12493736; in vitro): The Rab5 effector early endosome antigen 1 (EEA1) is a parallel coiled coil homodimer with an N-terminal C(2)H(2) Zn(2+) finger and a C-terminal FYVE domain. Rab5 binds to independent sites at the N and C terminus of EEA1. The results demonstrate that the C(2)H(2) Zn(2+) finger is both essential and sufficient for the N-terminal interaction with Rab5.

MAPK14 (Mitogen-activated protein kinase 14) up-regulates the activity of EEA1 by phosphorylation at Thr1392 (CSAKNALtPSSKKPV).
  Evidence (PMID 16138080; Mus musculus, MEF cell): We found that p38alpha can phosphorylate the rab5 effectors eea1 and rabenosyn-5 on thr-1392 and ser-215, respectively, and these phosphorylation events regulate the recruitment of eea1 and rabenosyn-5 to membranes

MAPK14 (Mitogen-activated protein kinase 14) up-regulates EEA1 by phosphorylation.
  Evidence (PMID 16138080; Homo sapiens): We found that p38alpha can phosphorylate the rab5 effectors eea1 and rabenosyn-5 on thr-1392 and ser-215, respectively, and these phosphorylation events regulate the recruitment of eea1 and rabenosyn-5 to membranes.